Events in order:
1. Molecular initiating event: Increase, 11β-Hydroxysteroid dehydrogenase type 1 activity [molecular level]
2. Key event: Increase, Hepatic intracellular active glucocorticoids [cellular level]
3. Key event: Increase, Glucocorticoid receptor activation [molecular level]
4. Key event: Increase, Insulin resistance [organ level]
5. Key event: Increase, Adipose lipolysis [tissue level]
6. Key event: Increased, Fatty acid influx [cellular level]
7. Key event: Increase, Hepatocellular lipotoxicity [cellular level]
8. Key event: Increase, Oxidative Stress [molecular level]
9. Key event: Increase, Cell injury/death [cellular level]
10. Key event: Increase, Kupffer cell activation [cellular level]
11. Key event: Increase, Transforming growth factor-beta signaling [molecular level]
12. Key event: Increase, Hepatic stellate cell activation [cellular level]
13. Key event: Increase, Collagen accumulation [tissue level]
14. Key event: Increase, Regenerative nodule formation [tissue level]
15. Adverse outcome: Increase, Liver steatosis [organ level]
16. Adverse outcome: Increase, Steatohepatitis [organ level]
17. Adverse outcome: Increase, Liver fibrosis [organ level]
18. Adverse outcome: Increase, Cirrhosis [organ level]

Causal links:
- Increase, 11β-Hydroxysteroid dehydrogenase type 1 activity -> Increase, Hepatic intracellular active glucocorticoids (adjacent)
- Increase, Hepatic intracellular active glucocorticoids -> Increase, Glucocorticoid receptor activation (adjacent)
- Increase, Glucocorticoid receptor activation -> Increase, Insulin resistance (adjacent)
- Increase, Insulin resistance -> Increase, Adipose lipolysis (adjacent)
- Increase, Adipose lipolysis -> Increased, Fatty acid influx (adjacent)
- Increased, Fatty acid influx -> Increase, Liver steatosis (adjacent)
- Increase, Liver steatosis -> Increase, Hepatocellular lipotoxicity (adjacent)
- Increase, Hepatocellular lipotoxicity -> Increase, Oxidative Stress (adjacent)
- Increase, Oxidative Stress -> Increase, Cell injury/death (adjacent)
- Increase, Cell injury/death -> Increase, Kupffer cell activation (adjacent)
- Increase, Kupffer cell activation -> Increase, Steatohepatitis (adjacent)
- Increase, Steatohepatitis -> Increase, Transforming growth factor-beta signaling (adjacent)
- Increase, Transforming growth factor-beta signaling -> Increase, Hepatic stellate cell activation (adjacent)
- Increase, Hepatic stellate cell activation -> Increase, Collagen accumulation (adjacent)
- Increase, Collagen accumulation -> Increase, Liver fibrosis (adjacent)
- Increase, Liver fibrosis -> Increase, Regenerative nodule formation (adjacent)
- Increase, Regenerative nodule formation -> Increase, Cirrhosis (adjacent)

Taxa (evidence): human, mouse, rat

Name: Increased 11β-Hydroxysteroid dehydrogenase type 1 activity leading to MASLD progression via insulin resistance-associated oxidative stress
Adverse outcome pathway 625, AOP-Wiki. Short name: Increased 11β-HSD1 leading to MASLD via IR-associated oxidative stress
OECD status: Under Development

Abstract:
This adverse outcome pathway (AOP) describes a mechanistic sequence linking altered glucocorticoid receptor (GR) signaling to the progression of metabolic dysfunction–associated steatotic liver disease (MASLD) through impaired hepatic very-low-density lipoprotein (VLDL) export and downstream mitochondrial dysfunction. Disruption of GR signaling leads to reduced VLDL assembly and secretion, promoting intrahepatic lipid retention and hepatocellular lipotoxicity. Excess lipid accumulation triggers mitochondrial dysfunction, oxidative stress, hepatocyte injury, and inflammatory activation, followed by profibrotic signaling mediated in part by TGF-β–driven hepatic stellate cell activation. These processes culminate in progressive liver pathology, including steatosis, steatohepatitis (MASH), fibrosis, and cirrhosis. This AOP provides a biologically plausible and regulatory-relevant framework to support the identification and prioritization of endocrine-disrupting chemicals (EDCs) that interfere with GR-regulated lipid handling and contribute to MASLD progression.

Background:
Efficient hepatic export of triglycerides via VLDL is a critical protective mechanism preventing excessive lipid accumulation in hepatocytes. Glucocorticoid receptor (GR) signaling plays an important role in regulating lipid metabolism, including pathways involved in lipoprotein assembly, apolipoprotein expression, and triglyceride trafficking. Disruption of GR signaling—through altered activation, impaired transcriptional control, or chemical interference—can reduce VLDL export capacity, leading to hepatic lipid retention even in the absence of increased lipid influx.
This AOP was developed to capture a distinct and mechanistically relevant route by which altered GR signaling promotes MASLD progression, emphasizing impaired lipid export rather than increased lipid supply. The pathway reflects clinical and experimental observations that defects in VLDL secretion contribute to steatosis, lipotoxic stress, mitochondrial dysfunction, and progressive liver injury.

Development strategy:
The AOP was constructed using an expert-informed, targeted literature evaluation strategy focused on the intersection of endocrine regulation, hepatic lipid export, and chronic liver disease. Initial scoping identified reduced VLDL export as a key mechanistic node linking GR dysregulation to hepatic steatosis and downstream lipotoxicity.
Focused literature searches were conducted to identify evidence supporting:
-
GR regulation of VLDL assembly and secretion
-
Consequences of impaired VLDL export on hepatic lipid accumulation
-
Links between hepatocellular lipotoxicity, mitochondrial dysfunction, and oxidative stress
-
Inflammatory and fibrogenic responses driving disease progression
Peer-reviewed studies from human clinical research, animal models, and mechanistic in vitro systems were prioritized. Evidence was evaluated for biological plausibility, consistency, and relevance to regulatory toxicology, with particular attention to chronic and low-dose perturbations relevant to EDC exposure.

Regulatory relevance (Increase, Liver steatosis):
Steatosis is a regulatory endpoint and has been used as an endpoint in many US EPA assessments, including IRIS assessments.

Regulatory relevance (Increase, Steatohepatitis):
Steatohepatitis represents a clinically recognized and pathologically defined stage of metabolic dysfunction–associated steatotic liver disease (MASLD), characterized by hepatic steatosis accompanied by hepatocellular injury and inflammation. It is a critical transition point between reversible metabolic steatosis and progressive, potentially irreversible liver pathology, including fibrosis, cirrhosis, and hepatocellular carcinoma. As such, an increase in steatohepatitis severity constitutes a biologically meaningful and adverse health outcome.
Human Health Relevance
Steatohepatitis (formerly NASH; now MASH under MASLD nomenclature) is associated with:
-
Increased risk of liver fibrosis progression
-
Elevated liver-related morbidity and mortality
-
Increased risk of hepatocellular carcinoma
-
Higher overall cardiometabolic mortality
Histologically confirmed steatohepatitis is a strong predictor of disease progression compared to simple steatosis. Therefore, regulatory concern is substantially higher once inflammatory and hepatocellular injury components are present.
Scientific Basis for Domain of Applicability
Taxonomic Applicability
The adverse outcome is highly relevant to mammals, particularly humans, due to conserved hepatic architecture, lipid metabolism, inflammatory signaling, and fibrogenic pathways. Rodent models (e.g., high-fat diet, Western diet, glucocorticoid exposure models) reliably reproduce key histopathological features of steatohepatitis, including:
-
Steatosis with hepatocyte ballooning
-
Lobular inflammation
-
Early perisinusoidal fibrosis
This cross-species concordance supports high biological plausibility within Mammalia.
Life Stage Applicability
The adverse outcome is most relevant in adolescent and adult life stages, where metabolic systems are fully developed and chronic exposure conditions can lead to progressive disease. While pediatric MASLD exists, the majority of mechanistic and regulatory evidence derives from adult populations and adult rodent models.
Sex Applicability
Steatohepatitis occurs in both males and females. Sex differences in susceptibility and progression rate have been reported, likely reflecting hormonal influences on lipid metabolism and inflammation. However, the pathological entity and its progression mechanisms are conserved across sexes.
Weight of Evidence for Adversity
The weight of evidence supporting steatohepatitis as an adverse outcome is strong based on:
-
Clinical Evidence
-
Histologically confirmed steatohepatitis predicts fibrosis progression and mortality.
-
Longitudinal human studies demonstrate increased liver-related outcomes compared to simple steatosis.
-
Pathophysiological Evidence
-
Hepatocyte ballooning reflects cellular injury and cytoskeletal disruption.
-
Inflammatory infiltration drives sustained tissue damage and fibrogenesis.
-
Cytokine and TGF-β signaling link inflammation directly to fibrosis progression.
-
Consistency Across Models
-
Reproducible induction in multiple rodent models.
-
Mechanistic concordance between experimental systems and human disease.
-
Irreversibility Consideration
-
While early steatohepatitis may be partially reversible, sustained inflammation significantly increases the probability of irreversible fibrosis.
Regulatory Relevance
An increase in steatohepatitis severity represents:
-
A clear adverse effect at the organ level
-
A progression beyond adaptive metabolic perturbation
-
A disease-defining pathological state recognized in clinical practice
From a regulatory perspective, this adverse outcome is relevant for:
-
Hazard identification
-
Chronic toxicity assessment
-
Endocrine and metabolic disruptor evaluation
-
Integration into adverse outcome pathways supporting chemical prioritization
Because steatohepatitis is a well-defined diagnostic and pathological entity with established clinical consequences, it provides a robust anchor for AOP-based risk assessment frameworks.

Regulatory relevance (Increase, Liver fibrosis):
From the OECD - GUIDANCE DOCUMENT ON DEVELOPING AND ASSESSING ADVERSE OUTCOME PATHWAYS - Series on Testing and Assessment 18: "...an adverse effect that is of regulatory interest (e.g. repeated dose liver fibrosis)"

Regulatory relevance (Increase, Cirrhosis):
An increase in cirrhosis represents:
-
A severe, adverse organ-level outcome
-
Largely irreversible structural liver damage
-
A major determinant of liver-related morbidity and mortality
From a regulatory perspective, cirrhosis constitutes a high-concern adverse outcome suitable for:
-
Chronic toxicity hazard identification
-
Chemical prioritization
-
Risk assessment frameworks
Because cirrhosis reflects irreversible architectural and functional liver impairment, it anchors the most severe end of MASLD progression within the AOP network.

Overall assessment:
This AOP is supported by strong biological plausibility and a growing body of empirical evidence linking impaired hepatic lipid export to MASLD progression. The sequence of key events reflects conserved metabolic and stress-response pathways observed across mammalian species and aligns with known clinical features of fatty liver disease associated with defects in lipoprotein secretion.
The AOP is well suited for screening, prioritization, and mode-of-action analysis of chemicals that interfere with GR signaling and hepatic lipid handling. While quantitative data are available for several individual relationships, uncertainties remain regarding threshold behavior and compensatory mechanisms, supporting its application primarily in hazard identification and integrated assessment frameworks.

Domain of applicability:
-
Taxa: Mammals (humans and commonly used laboratory rodents)
-
Life stage: Primarily adolescents and adults
-
Sex: Applicable to both sexes; sex-dependent differences may occur due to hormonal modulation of lipid metabolism
-
Biological context: Conditions involving altered endocrine signaling, metabolic stress, or impaired lipoprotein metabolism
This AOP is most relevant under chronic exposure scenarios and is not intended to represent acute hepatotoxicity.

Essentiality of the key events:
Evidence supporting the essentiality of the key events is derived from both direct and indirect experimental observations:
-
Altered GR signaling: Experimental modulation of GR activity affects hepatic lipid metabolism and VLDL secretion capacity.
-
Reduced VLDL export: Genetic or pharmacological inhibition of VLDL assembly leads to hepatic lipid accumulation and steatosis.
-
Hepatocellular lipotoxicity and mitochondrial dysfunction: Reduction of lipid overload or restoration of mitochondrial function attenuates oxidative stress and hepatocyte injury.
-
Inflammatory and fibrogenic activation: Blocking Kupffer cell activation, hepatic stellate cell activation, or TGF-β signaling reduces fibrosis progression in experimental models.
Together, these findings support the causal role of each KE in driving downstream MASLD outcomes.

Weight of evidence:
Across the KERs in this AOP:
-
Biological plausibility is strong, based on established roles of GR signaling and VLDL export in hepatic lipid homeostasis.
-
Empirical support is moderate to strong, with consistent findings across in vivo and in vitro systems.
-
Quantitative understanding is moderate, with data available for several KERs but limited integration across the full pathway.
The overall weight of evidence supports confidence in the pathway for regulatory-relevant applications.

Known modulating factors:
Modulating Factor (MF) | Influence or Outcome | KER(s) involved
Dietary lipid load | Exacerbates lipid retention when VLDL export is impaired | VLDL export ↓ → steatosis
Apolipoprotein availability | Modulates efficiency of VLDL assembly | GR signaling → VLDL export
Mitochondrial resilience | Alters susceptibility to lipotoxic injury | Lipotoxicity → mitochondrial dysfunction
Inflammatory status | Amplifies hepatocyte injury and fibrogenesis | Oxidative stress → fibrosis

Quantitative considerations:
Quantitative relationships have been described for individual steps, particularly between reduced VLDL export, hepatic triglyceride accumulation, and steatosis. However, quantitative integration across downstream mitochondrial, inflammatory, and fibrotic events remains limited. As such, this AOP is best applied qualitatively or semi-quantitatively.

Potential applications:
Potential regulatory applications include:
-
Identification and prioritization of GR-modulating chemicals that impair hepatic lipid export
-
Support for integrated testing strategies targeting lipid handling and mitochondrial stress
-
Grouping and read-across of chemicals affecting lipoprotein metabolism
-
Informing assay development focused on VLDL secretion and hepatocellular lipid retention